EYA4
Organism: Homo sapiens
Identifier: O95677
Protein name: Protein phosphatase EYA4

Regulation collected from pathway and interaction resources:
1. AR (Androgen receptor) regulates transcription of EYA4 [HTRIdb; PMID 20610535]
2. E2F1 (Transcription factor E2F1) induces transcription of EYA4 [HTRI, HTRIdb, DoRothEA confidence D; PMID 12629508]
3. FOXP3 (Forkhead box protein P3) regulates transcription of EYA4 [HTRIdb; PMID 20554955]
4. RUNX1 (Runt-related transcription factor 1) induces transcription of EYA4 [Pavlidis2021; PMID 27231175]
5. hsa-miR-203a-3p targets the mRNA of EYA4 [miRTarBase; PMID 20827281]
6. hsa-miR-224-5p targets the mRNA of EYA4 [miRTarBase; PMID 20827281]
7. hsa-miR-27b targets the mRNA of EYA4 [miRTarBase; PMID 20827281]
8. Binding partners, no direction known: SIX1 [HPRD, SPIKE; PMID 15492887]; SIX3 [SPIKE; PMID 19606496]

Intercellular roles and location: intracellular